Neuraminidase (gene NA, UniProt P16203, HMDBP14217)

Organism: Influenza B virus (B/Singapore/222/79)
EC: 3.2.1.18
Specific function: Catalyzes the removal of terminal sialic acid residues from viral and cellular glycoconjugates. Cleaves off the terminal sialic acids on the glycosylated HA during virus budding to facilitate virus release. Additionally helps virus spread through the circulation by further removing sialic acids from the cell surface. These cleavages prevent self-aggregation and ensure the efficient spread of the progeny virus from cell to cell. Otherwise, infection would be limited to one round of replication. Described as a receptor-destroying enzyme because it cleaves a terminal sialic acid from the cellular receptors. May facilitate viral invasion of the upper airways by cleaving the sialic acid moieties on the mucin of the airway epithelial cells. Likely to plays a role in the budding process through its association with lipid rafts during intracellular transport. May additionally display a raft-association independent effect on budding. Plays a role in the determination of host range restriction on replication and virulence. Sialidase activity in late endosome/lysosome traffic seems to enhance virus replication.
Domains: Neur (PF00064)

Gene Ontology:
Biological process: carbohydrate metabolic process; viral budding from plasma membrane
Cellular component: virion membrane; host cell plasma membrane; integral to membrane
Molecular function: metal ion binding; exo-alpha-(2->3)-sialidase activity; exo-alpha-(2->6)-sialidase activity; exo-alpha-(2->8)-sialidase activity

References:
PMID 1695410, PMID 16192481